The Uncharacterized Bacterial Protein-19 (UBP19) Family (TC 9.B.274)

Transporter Classification Database family. Class 9: Incompletely Characterized Transport Systems; subclass 9.B: Putative transport proteins.

The Uncharacterized Bacterial Protein-19 (UBP19) Family

This family consists of proteins with sizes of ~200 - 250 aas with a variable number of TMSs, from 4 to about 8 with 5 TMSs being most common. Nothing is known about their functions.